Isotetradecanoyllysylphophatidylglycerol (cpd15787) in ModelSEED biochemistry

formula C40H80N2O11P, charge 1, mass 795.0

Formed in:
- ATP + L-Lysine + Diisotetradecanoylphosphatidylglycerol <=> PPi + AMP + Isotetradecanoyllysylphophatidylglycerol (rxn10330)
Consumed in:
- 0.01816 phosphatidylethanolamine ditetradecanoyl + 0.07327 phosphatidylethanolamine dihexadecanoyl + 0.02483 phosphatidylethanolamine dioctadecanoyl + 0.005699 Phosphatidylglycerol ditetradecanoyl + 0.02308 Phosphatidylglycerol dihexadecanoyl + 0.007846 Phosphatidylglycerol dioctadecanoyl + 0.05369 Diisoheptadecanoylphosphatidylethanolamine + 0.1262 Dianteisoheptadecanoylphosphatidylethanolamine + 0.008684 Diisotetradecanoylphosphatidylethanolamine + 0.1459 Diisopentadecanoylphosphatidylethanolamine + 0.2473 Dianteisopentadecanoylphosphatidylethanolamine + 0.0341 Diisohexadecanoylphosphatidylethanolamine + 0.008709 Triglucosyl-1,2 dipalmitoylglycerol + 0.002095 Triglucosyl-1,2 dimyristoylglycerol + 0.003029 Triglucosyl-1,2 distearoylglycerol + 0.006468 Triglucosyl-1,2 diisoheptadecanoylglycerol + 0.0152 Triglucosyl-1,2 dianteisoheptadecanoylglycerol + 0.001002 Triglucosyl-1,2 diisotetradecanoylglycerol + 0.0171 Triglucosyl-1,2 diisopentadecanoylglycerol + 0.02897 Triglucosyl-1,2 dianteisopentadecanoylglycerol + 0.004053 Triglucosyl-1,2 diisohexadecanoylglycerol + 0.01694 Diisoheptadecanoylphosphatidylglycerol + 0.03982 Dianteisoheptadecanoylphosphatidylglycerol + 0.002726 Diisotetradecanoylphosphatidylglycerol + 0.04589 Diisopentadecanoylphosphatidylglycerol + 0.07776 Dianteisopentadecanoylphosphatidylglycerol + 0.01074 Diisohexadecanoylphosphatidylglycerol + 0.01447 Diglucosyl-1,2 dipalmitoylglycerol + 0.003517 Diglucosyl-1,2 dimyristoylglycerol + 0.004989 Diglucosyl-1,2 distearoylglycerol + 0.0107 Diglucosyl-1,2 diisoheptadecanoylglycerol + 0.02515 Diglucosyl-1,2 dianteisoheptadecanoylglycerol + 0.001682 Diglucosyl-1,2 diisotetradecanoylglycerol + 0.02855 Diglucosyl-1,2 diisopentadecanoylglycerol + 0.04838 Diglucosyl-1,2 dianteisopentadecanoylglycerol + 0.006735 Diglucosyl-1,2 diisohexadecanoylglycerol + 0.01119 Monoglucosyl-1,2 dipalmitoylglycerol + 0.00276 Monoglucosyl-1,2 dimyristoylglycerol + 0.003807 Monoglucosyl-1,2 distearoylglycerol + 0.008216 Monoglucosyl-1,2 diisoheptadecanoylglycerol + 0.01931 Monoglucosyl-1,2 dianteisoheptadecanoylglycerol + 0.00132 Monoglucosyl-1,2 diisotetradecanoylglycerol + 0.02224 Monoglucosyl-1,2 diisopentadecanoylglycerol + 0.03768 Monoglucosyl-1,2 dianteisopentadecanoylglycerol + 0.005208 Monoglucosyl-1,2 diisohexadecanoylglycerol + 0.002845 Palmitoyllysylphophatidylglycerol + 0.0006934 Myristoyllysylphophatidylglycerol + 0.0009777 Stearoyllysylphophatidylglycerol + 0.0021 Isoheptadecanoyllysylphophatidylglycerol + 0.004935 Anteisoheptadecanoyllysylphophatidylglycerol + 0.0003316 Isotetradecanoyllysylphophatidylglycerol + 0.005621 Isopentadecanoyllysylphophatidylglycerol + 0.009523 Anteisopentadecanoyllysylphophatidylglycerol + 0.001324 Isohexadecanoyllysylphophatidylglycerol + 0.0005977 Palmitoylcardiolipin (B. subtilis) + 0.0001484 Myristoylcardiolipin (B. subtilis) + 0.0002022 Stearoylcardiolipin (B. subtilis) + 0.0004375 Isoheptadecanoylcardiolipin (B. subtilis) + 0.001028 Anteisoheptadecanoylcardiolipin (B. subtilis) + 0.001192 Isopentadecanoylcardiolipin (B. subtilis) + 0.002019 Anteisopentadecanoylcardiolipin (B. subtilis) + 0.0002781 Isohexadecanoylcardiolipin (B. subtilis) <=> Lipid composition of B. subtilis (rxn10201)
- 0.0115188 Phosphatidylglycerol ditetradecanoyl + 0.0466491 Phosphatidylglycerol dihexadecanoyl + 0.0158583 Phosphatidylglycerol dioctadecanoyl + 0.0176025 Triglucosyl-1,2 dipalmitoylglycerol + 0.00423439 Triglucosyl-1,2 dimyristoylglycerol + 0.00612218 Triglucosyl-1,2 distearoylglycerol + 0.0130731 Triglucosyl-1,2 diisoheptadecanoylglycerol + 0.0307221 Triglucosyl-1,2 dianteisoheptadecanoylglycerol + 0.00202523 Triglucosyl-1,2 diisotetradecanoylglycerol + 0.0345623 Triglucosyl-1,2 diisopentadecanoylglycerol + 0.0585539 Triglucosyl-1,2 dianteisopentadecanoylglycerol + 0.00819188 Triglucosyl-1,2 diisohexadecanoylglycerol + 0.0342389 Diisoheptadecanoylphosphatidylglycerol + 0.0804838 Dianteisoheptadecanoylphosphatidylglycerol + 0.00550976 Diisotetradecanoylphosphatidylglycerol + 0.0927524 Diisopentadecanoylphosphatidylglycerol + 0.157168 Dianteisopentadecanoylphosphatidylglycerol + 0.0217076 Diisohexadecanoylphosphatidylglycerol + 0.0292466 Diglucosyl-1,2 dipalmitoylglycerol + 0.00710852 Diglucosyl-1,2 dimyristoylglycerol + 0.0100837 Diglucosyl-1,2 distearoylglycerol + 0.0216267 Diglucosyl-1,2 diisoheptadecanoylglycerol + 0.0508329 Diglucosyl-1,2 dianteisoheptadecanoylglycerol + 0.00339964 Diglucosyl-1,2 diisotetradecanoylglycerol + 0.057705 Diglucosyl-1,2 diisopentadecanoylglycerol + 0.0977851 Diglucosyl-1,2 dianteisopentadecanoylglycerol + 0.0136127 Diglucosyl-1,2 diisohexadecanoylglycerol + 0.0226171 Monoglucosyl-1,2 dipalmitoylglycerol + 0.00557848 Monoglucosyl-1,2 dimyristoylglycerol + 0.00769467 Monoglucosyl-1,2 distearoylglycerol + 0.0166061 Monoglucosyl-1,2 diisoheptadecanoylglycerol + 0.0390292 Monoglucosyl-1,2 dianteisoheptadecanoylglycerol + 0.00266797 Monoglucosyl-1,2 diisotetradecanoylglycerol + 0.0449513 Monoglucosyl-1,2 diisopentadecanoylglycerol + 0.0761584 Monoglucosyl-1,2 dianteisopentadecanoylglycerol + 0.0105264 Monoglucosyl-1,2 diisohexadecanoylglycerol + 0.00575028 Palmitoyllysylphophatidylglycerol + 0.00140149 Myristoyllysylphophatidylglycerol + 0.00197612 Stearoyllysylphophatidylglycerol + 0.0042445 Isoheptadecanoyllysylphophatidylglycerol + 0.00997457 Anteisoheptadecanoyllysylphophatidylglycerol + 0.000670226 Isotetradecanoyllysylphophatidylglycerol + 0.0113611 Isopentadecanoyllysylphophatidylglycerol + 0.0192478 Anteisopentadecanoyllysylphophatidylglycerol + 0.00267606 Isohexadecanoyllysylphophatidylglycerol + 0.00120806 Palmitoylcardiolipin (B. subtilis) + 0.000299945 Myristoylcardiolipin (B. subtilis) + 0.000408685 Stearoylcardiolipin (B. subtilis) + 0.00088427 Isoheptadecanoylcardiolipin (B. subtilis) + 0.00207778 Anteisoheptadecanoylcardiolipin (B. subtilis) + 0.00240926 Isopentadecanoylcardiolipin (B. subtilis) + 0.00408078 Anteisopentadecanoylcardiolipin (B. subtilis) + 0.000562093 Isohexadecanoylcardiolipin (B. subtilis) <=> Lipid composition of B. subtilis (rxn13568)